Carotenoid biosynthesis in an organism that the file does not name
Subsystem of OptFlux repository model iCyp752, a genome-scale metabolic model of an organism that the file does not name. It holds 16 reactions and 6 genes.
The model file names no subsystems; reactions are grouped by the subsystem or pathway that their identifiers have in BiGG, VMH, KEGG or MetaCyc, so a group may be only a fragment of its pathway.

reaction | equation | compartment | EC | gene rule | PMID
Geranylgeranyl-diphosphate:geranylgeranyl-diphosphate | 2 Geranylgeranyl diphosphate → PPi + Prephytoene diphosphate | cytosol | 2.5.1.32 | PCC8801_0309 | -
prephytoene diphosphate:geranylgeranyl-diphosphate | Prephytoene diphosphate → PPi + Phytoene | cytosol | 2.5.1.32 | PCC8801_0309 | -
phytoene desaturase | NAD + Phytoene → NADH + H+ + Phytofluene | cytosol | - | PCC8801_0308 | -
phytofluene desaturase | NAD + Phytofluene → NADH + H+ + zeta-Carotene | cytosol | - | PCC8801_0308 | -
carotene desaturase (NADP+ dependent) | H+ + NADPH + O2 + zeta-Carotene → 2 H2O + NADP + Neurosporene | cytosol | 1.3.5.6, 1.3.99.26, 1.3.99.28 | PCC8801_3430 | -
neurosporene desaturase (nadp dependent) | H+ + NADPH + O2 + Neurosporene → 2 H2O + NADP + Lycopene | cytosol | 1.3.5.6, 1.3.99.26, 1.3.99.30 | PCC8801_3430 | -
rxn03646 | Lycopene → gamma-Carotene | cytosol | 5.5.1.19 | PCC8801_1030 and PCC8801_0550 | -
rxn07643 | 2 H+ + gamma-Carotene + 2 H2CO3 + GDP-L-fucose → H2O + 1.5 O2 + GDP + (2'S)-Deoxymyxol 2'-(2,4-di-O-methyl-alpha-L-fucoside) | cytosol | - | - | -
rxn07385 | 0.5 O2 + (2'S)-Deoxymyxol 2'-(2,4-di-O-methyl-alpha-L-fucoside) → (3R,2'S)-Myxol 2'-(2,4-di-O-methyl-alpha-L-fucoside) | cytosol | 1.14.13.- | PCC8801_1623 | -
neurosporene desaturase | NADH + H+ + O2 + Neurosporene → 2 H2O + NAD + Lycopene | cytosol | 1.3.5.6, 1.3.99.26, 1.3.99.30 | PCC8801_3430 | -
carotene desaturase | NADH + H+ + O2 + zeta-Carotene → 2 H2O + NAD + Neurosporene | cytosol | 1.3.5.6, 1.3.99.26, 1.3.99.28 | PCC8801_3430 | -
phytofluene desaturase (nadp dependent) | NADP + Phytofluene → H+ + NADPH + zeta-Carotene | cytosol | - | PCC8801_0308 | -
phytoene desaturase (nadp depedent) | NADP + Phytoene → H+ + NADPH + Phytofluene | cytosol | - | PCC8801_0308 | -
beta-carotene hydroxylase | H+ + NADPH + O2 + beta-Carotene → H2O + NADP + beta-Cryptoxanthin | cytosol | 1.14.13.- | PCC8801_1623 | -
beta-carotene hydroxylase | H+ + NADPH + O2 + beta-Cryptoxanthin → H2O + NADP + Zeaxanthin | cytosol | 1.14.13.- | PCC8801_1623 | -
rxn03648 | beta-Carotene → Echinenone | cytosol | - | - | -